Relevant JAK-STAT signaling pathways in the pathogenesis of Spondyloarthritis
Impact of Janus Kinase Inhibition on the Treatment of Axial Spondyloarthropathies. Ariane Hammitzsch, et al. Front Immunol. 2020;11:591176. PMC7609840, F1

Schematic representation of relevant JAK-STAT signaling pathways in the pathogenesis of Spondyloarthritis. Binding of the different Interleukins (IL) to their specific receptor subunits on different cell populations, e.g. T cells, innate lymphoid cells (ILC) or effector cells such as osteoblasts, fibroblasts or keratinocytes leads to activation of a specific JAK-STAT pathway. The different isoforms of JAK are coupled to specific receptor/cytokine pairs and allow for a targeted inhibition with a specific JAKinib. However, overlap exists allowing for unintended side effects or accumulative effects. JAK1-specific inhibitors for example affect signaling by IL-6, IL-21, IL-7, IL-9 and IL-22 targeting most of the relevant immune and effector cell populations in SpA pathogenesis.

Automatic matches of the figure's words to Homo sapiens gene names (unchecked): IL23R, IL12RB1, TYK2, JAK2, JAK3, JAK1, STAT1, STAT4, STAT3
